MNXR111403: beta-glucuronidase

Reaction: D-glucuronate + G09660 = G13040 + H2O
Not balanced or not checked.
Compounds:
- D-glucuronate (MNXM1105765; chebi:58720), C6H9O7, charge -1, SMILES O=C([O-])[C@H]1OC(O)[C@H](O)[C@@H](O)[C@@H]1O
- G09660 (MNXM9322; keggG:G09660)
- G13040 (MNXM9339; keggG:G13040)
- H2O (WATER; mnx:WATER), H2O, charge 0, SMILES [H]O[H]
EC numbers: 3.2.1.31 (beta-glucuronidase)

The same reaction in each source database:
- KEGG R07818: G13040 + H2O <=> G09660 + D-Glucuronate
